Organism: Magnetococcus marinus (strain ATCC BAA-1437 / JCM 17883 / MC-1)

Sub-pathway: glycine from L-serine
Step 1 of 1: Serine hydroxymethyltransferase, gene glyA (Mmc1_0169), UniProt A0L403, EC 2.1.2.1
  (6R)-5,10-methylene-5,6,7,8-tetrahydrofolate + glycine + H2O = (6S)-5,6,7,8-tetrahydrofolate + L-serine [RHEA:15481]
  Cofactors: pyridoxal 5'-phosphate
  Location: Cytoplasm
  Function: Catalyzes the reversible interconversion of serine and glycine with tetrahydrofolate (THF) serving as the one-carbon carrier. This reaction serves as the major source of one-carbon groups required for the biosynthesis of purines, thymidylate, methionine, and other important biomolecules. Also exhibits THF-independent aldolase activity toward beta-hydroxyamino acids, producing glycine and aldehydes, via a retro-aldol mechanism.
  Evidence for the pathway: by sequence model

Pathway: glycine biosynthesis (amino-acid biosynthesis) in Magnetococcus marinus (strain ATCC BAA-1437 / JCM 17883 / MC-1).
